allodeoxycholoyl-CoA (cpd37741) in ModelSEED biochemistry

formula C45H70N7O19P3S, charge -4; SMILES C[C@H](CCC(=O)SCCNC(=O)CCNC(=O)[C@H](O)C(C)(C)COP(=O)([O-])OP(=O)([O-])OC[C@H]1O[C@@H](n2cnc3c(N)ncnc32)[C@H](O)[C@@H]1OP(=O)([O-])[O-])[C@H]1CC[C@H]2[C@@H]3CC[C@H]4C[C@H](O)CC[C@]4(C)[C@H]3C[C@H](O)[C@]12C; InChIKey YTGXPYMXYISPEB-OYTCJBBASA-J

Synonyms: 3'-phosphonatoadenosine 5'-{3-[(3R)-4-({3-[(2-{[3alpha,12alpha-dihydroxy-5alpha-cholan-24-oyl]sulfanyl}ethyl)amino]-3-oxopropyl}amino)-3-hydroxy-2,2-dimethyl-4-oxobutyl] diphosphate}; allodeoxycholoyl-coenzyme A(4-)

ChEBI 137664

Consumed in:
- Cholate + allodeoxycholoyl-CoA <=> Choloyl-CoA + Allodeoxycholate (rxn53560)
- Allocholate + allodeoxycholoyl-CoA <=> Allodeoxycholate + allocholoyl-CoA (rxn53563)
- beta-Muricholate + allodeoxycholoyl-CoA <=> Allodeoxycholate + beta-muricholoyl-CoA (rxn53567)
- Ursodiol + allodeoxycholoyl-CoA <=> Allodeoxycholate + Ursodeoxycholoyl-CoA (rxn53571)